Organism: Methylorubrum extorquens (strain ATCC 14718 / DSM 1338 / JCM 2805 / NCIMB 9133 / AM1) (Methylobacterium extorquens)

Sub-pathway: L-leucine from 3-methyl-2-oxobutanoate
Step 2 of 4: 3-isopropylmalate dehydratase small subunit, gene leuD (MexAM1_META1p0186), UniProt Q8RP98, EC 4.2.1.33
  (2R,3S)-3-isopropylmalate = (2S)-2-isopropylmalate [RHEA:32287]
  Function: Catalyzes the isomerization between 2-isopropylmalate and 3-isopropylmalate, via the formation of 2-isopropylmaleate.
  Evidence for the pathway: by sequence model

Pathway: L-leucine biosynthesis (amino-acid biosynthesis) in Methylorubrum extorquens (strain ATCC 14718 / DSM 1338 / JCM 2805 / NCIMB 9133 / AM1) (Methylobacterium extorquens).
